Rhesus glycoproteins mediate ammonium transport

Organism: Homo sapiens
Source: Reactome R-HSA-444411; GO: ammonium transmembrane transport (GO:0072488)

The Rhesus (Rh) glycoproteins were originally described in human blood cells as potent immunogens. There are three Rh glycoproteins in humans; an erythroid-specific Rh-associated glycoprotein (RhAG) and two non-erythroid Rh glycoproteins, RhBG and RhCG. These proteins are related to ammonium (NH4+) transporters of yeast and bacteria (methylammonium and ammonium permease and ammonium transporter, MEP/Amt) (Nakhoul NL and Hamm LL, 2004; Planelles G, 2007).
References, PMID: 17106214, 12920597

Parent pathway: Miscellaneous transport and binding events

Steps (the source gives no order):

1. RHAG transports NH4+ from cytosol to extracellular region (red blood cells)
Equation: NH4+ [cytosol] → NH4+ [extracellular region]
Enzyme or catalyst: RHAG [plasma membrane], ammonium channel activity
The human gene RHAG encodes a Rhesus blood group family type A glycoprotein which is expressed specifically in erythroid cells. It is thought to mediate ammonium export from these cells (Marini et al. 2000, Westhoff et al. 2002). Defects in RHAG are the cause of regulator type Rh-null hemolytic anemia (RHN, Rh-deficiency syndrome). RHN is a form of chronic hemolytic anemia (Hyland et al. 1998).
References, PMID: 11062476, 11861637, 9454778

2. RhCG mediates ammonium influx into kidney collecting duct cells
Equation: NH4+ [extracellular region] + H+ [cytosol] → NH4+ [cytosol] + H+ [extracellular region]
Enzyme or catalyst: RHCG [plasma membrane], ammonium channel activity
The human gene RhCG encodes the Rhesus blood group family type C glycoprotein which is mainly expressed in kidney collecting duct but also found in testis. RhCG is located on the apical membrane and mediates the bi-directional transport of ammonium into and out of renal collecting duct cells in an electroneutral manner, with H+ transported the other way (Liu Z et al, 2000; Marini AM et al, 2000).
References, PMID: 10852913, 11062476

3. RhBG mediates ammonium effflux out of kidney collecting duct cells
Equation: NH4+ [cytosol] + H+ [extracellular region] → NH4+ [extracellular region] + H+ [cytosol]
Enzyme or catalyst: RHBG [plasma membrane], ammonium channel activity
The human gene RhBG encodes a Rhesus blood group family type B glycoprotein which is expressed mainly in the kidney but is also found in the liver (Liu Z et al, 2001). The liver and kidney are important tissues for ammonium metabolism and excretion (Liu Z et al, 2001). RhBG is located on the basolateral membrane of cells in renal collecting ducts (Ludewig U, 2004; Liu Z et al, 2001). Functional studies of human RhBG expressed in Xenopus oocytes indicate it mediates transport of the ammonium analogue methylammonium in an electroneutral manner, consistent with an NH4+/H+ exchange mechanism (Ludewig U, 2004).
References, PMID: 15284342, 11024028

4. RhCG mediates ammonium efflux out of kidney collecting duct cells
Equation: NH4+ [cytosol] + H+ [extracellular region] → NH4+ [extracellular region] + H+ [cytosol]
Enzyme or catalyst: RHCG [plasma membrane], ammonium channel activity
The human gene RhCG encodes the Rhesus blood group family type C glycoprotein which is mainly expressed in kidney collecting duct but also found in testis. RhCG is located on the apical membrane and mediates the bi-directional transport of ammonium into and out of renal collecting duct cells in an electroneutral manner, with H+ transported the other way (Liu Z et al, 2000; Marini AM et al, 2000).
References, PMID: 10852913, 11062476

5. RhBG mediates ammonium influx into kidney collecting duct cells
Equation: NH4+ [extracellular region] + H+ [cytosol] → NH4+ [cytosol] + H+ [extracellular region]
Enzyme or catalyst: RHBG [plasma membrane], ammonium channel activity
The human gene RhBG encodes a Rhesus blood group family type B glycoprotein which is expressed mainly in the kidney but is also found in the liver (Liu Z et al, 2001). The liver and kidney are important tissues for ammonium metabolism and excretion (Liu Z et al, 2001). RhBG is located on the basolateral membrane of cells in renal collecting ducts (Ludewig U, 2004; Liu Z et al, 2001). Functional studies of human RhBG expressed in Xenopus oocytes indicate it mediates transport of the ammonium analogue methylammonium in an electroneutral manner, consistent with an NH4+/H+ exchange mechanism (Ludewig U, 2004).
References, PMID: 15284342, 11024028

Participating genes (3): RHAG, RHBG, RHCG